kievitone biosynthesis

Source: MetaCyc pathway diagram

Processes:
1. DMAPP + 2'-hydroxygenistein => 2,3-dehydrokievitone + diphosphate
   catalysed by: DMAPP:isoflavone dimethylallyl transferase
2. H+ + NADPH + 2,3-dehydrokievitone => NADP+ + kievitone
3. NADPH + 2'-hydroxygenistein + H+ => NADP+ + dalbergioidin
4. DMAPP + dalbergioidin => kievitone + diphosphate

Identifier: PWY-4681
